Curated lipid reactions of one Homo sapiens enzyme (SwissLipids):

- 1-(4Z,7Z,10Z,13Z,16Z,19Z-docosahexaenoyl)-sn-glycero-3-phosphocholine => 1-(4Z,7Z,10Z,13Z,16Z,19Z-docosahexaenoyl)-sn-glycero-3-phosphocholine [RHEA:43861]
- 1-(9Z-octadecenoyl)-sn-glycero-3-phosphocholine => 1-(9Z-octadecenoyl)-sn-glycero-3-phosphocholine [RHEA:43857]

Together, these records describe MFSD2A (Sodium-dependent lysophosphatidylcholine symporter 1, Q8NA29), Homo sapiens.